Organism: Roseobacter denitrificans (strain ATCC 33942 / OCh 114) (Erythrobacter sp. (strain OCh 114)) (Roseobacter denitrificans)

Sub-pathway: 5-phospho-alpha-D-ribose 1-diphosphate from D-ribose 5-phosphate (route II)
Step 3 of 3: Bifunctional ribose 1,5-bisphosphokinase-thymidine phosphorylase, gene phnN (RD1_1528), UniProt Q16A32, EC 2.7.4.23, 2.4.2.4
  alpha-D-ribose 1,5-bisphosphate + ATP = 5-phospho-alpha-D-ribose 1-diphosphate + ADP [RHEA:20109]
  thymidine + phosphate = 2-deoxy-alpha-D-ribose 1-phosphate + thymine [RHEA:16037]
  Function: Catalyzes the phosphorylation of ribose 1,5-bisphosphate to 5-phospho-D-ribosyl alpha-1-diphosphate (PRPP).

Pathway: 5-phospho-alpha-D-ribose 1-diphosphate biosynthesis (metabolic intermediate biosynthesis) in Roseobacter denitrificans (strain ATCC 33942 / OCh 114) (Erythrobacter sp. (strain OCh 114)) (Roseobacter denitrificans).
